Compound: Harmaline
KEGG compound C06536

Properties:
  Formula: C13H14N2O
  Exact mass: 214.1106
  Mol weight: 214.26

Reactions:
  Tryptamine <=> Harmaline (R08484)
  Harmaline <=> Harmine (R08485, EC 1.3.-.-)
  Harmaline <=> Tetrahydroharmine (R08486, EC 1.5.-.-)

Pathways:
  Indole alkaloid biosynthesis (map00901)
  Biosynthesis of alkaloids derived from shikimate pathway (map01063)

Classification:
  Phytochemical compounds > Alkaloids > Alkaloids derived from tryptophan and anthranilic acid > Indole alkaloids

Cross-references:
  CAS: 304-21-2
  PubChem: 8766
  ChEBI: 28172
  KNApSAcK: C00001735
  J-GLOBAL: J11.607F
